Forvisirvat (USAN)
KEGG drug D13109

Properties:
Formula: C19H17ClN2O6
Exact mass: 404.0775
Mol weight: 404.80

Efficacy:
Antidepressant, Sirtuin 6 activator

Targets:
SIRT6

Pathways of the targets:
Nicotinate and nicotinamide metabolism (hsa00760)

Classification:
Target-based classification of drugs > Enzymes > Transferases (EC2) > Acyltransferases > SIRT6

Comment:
Treatment of major depressive disorder

Cross-references:
CAS: 2135638-06-9
PubChem: 508750779
